Category: Peripheral blood T-cells
Organism: Homo sapiens
Source: UniProt tissue, tissue

Members (3):
1. ANXA1, KLRB1, NEK2